MMV008138
Type: synthetic organic

Targets:
Plasmodium falciparum 2-C-methyl-D-erythritol 4-phosphate cytidylyltransferase (inhibitor, inhibition; pIC50 8.1; plasmodium falciparum; PMID 25367906)
Plasmodium falciparum 2-C-methyl-D-erythritol 4-phosphate cytidylyltransferase (pEC50 7.0; plasmodium falciparum w2; PMID 25367906)
Plasmodium falciparum 2-C-methyl-D-erythritol 4-phosphate cytidylyltransferase (pIC50 6.6; plasmodium falciparum dd2; SYBR green assay; PMID 25754494)